EC 2.1.1.B75: flavonoid 7-O-methyltransferase (BRENDA)
Reaction: S-adenosyl-L-methionine + a 7-hydroxyflavonoid = S-adenosyl-L-homocysteine + a 7-methoxyflavonoid
Class: Transferases > Transferring one-carbon groups > Methyltransferases
Synonyms: 7-O-methyltransferase, flavonoid O-methyltransferase, POMT7, SaOMT, SaOMT-2
KEGG pathways: Biosynthesis of secondary metabolites; Flavone and flavonol biosynthesis; Isoflavonoid biosynthesis
MetaCyc pathways: eupatolitin 3-O-glucoside biosynthesis; isoflavonoid biosynthesis I; isoflavonoid biosynthesis II; methylquercetin biosynthesis; phenylpropanoids methylation (ice plant); polymethylated quercetin biosynthesis; quercetin sulfate biosynthesis; sakuranetin biosynthesis

Protein:
- Streptomyces avermitilis, Streptomyces avermitilis MA-4680, Populus sp. [Kim 2006, Joe 2010]
- A0A1B1W6Z7; Streptomyces peucetius subsp. caesius, Streptomyces peucetius subsp. caesius ATCC 27952 [Parajuli 2018]
- SAVERM_2382 (Q79ZE8) (7-O-methyltransferase; gene SaOMT or SAV_2382); Streptomyces avermitilis [Malla 2012]

Natural substrates and products:
- S-adenosyl-L-methionine + kaempferol -> S-adenosyl-L-homocysteine + 7-O-methylkaempferol; Populus sp. [Joe 2010]
- S-adenosyl-L-methionine + quercetin -> S-adenosyl-L-homocysteine + 7-O-methylquercetin; Populus sp. [Joe 2010]

Substrates and products:
- 2 S-adenosyl-L-methionine + aloe emodin -> 2 S-adenosyl-L-homocysteine + O-methylaloe emodin; Streptomyces peucetius subsp. caesius [Parajuli 2018]
- 2 S-adenosyl-L-methionine + beta-sitosterol -> 2 S-adenosyl-L-homocysteine + O-methyl-beta-sitosterol; Streptomyces peucetius subsp. caesius [Parajuli 2018]
- 2 S-adenosyl-L-methionine + daunorubicin -> 2 S-adenosyl-L-homocysteine + O-methyldaunorubicin; Streptomyces peucetius subsp. caesius [Parajuli 2018]
- 2 S-adenosyl-L-methionine + emodin -> 2 S-adenosyl-L-homocysteine + O-methylemodin; Streptomyces peucetius subsp. caesius [Parajuli 2018]
- 2 S-adenosyl-L-methionine + genistein -> 2 S-adenosyl-L-homocysteine + O-methylgenistein + O,O'-dimethylgenistein + O,O',O''-trimethylgenistein; Streptomyces peucetius subsp. caesius [Parajuli 2018]
- 2 S-adenosyl-L-methionine + kaempferol -> 2 S-adenosyl-L-homocysteine + 3,7-O-dimethylkaempferol (activity only of enzyme mutant POMT7-M1, D257G, not of wild-type POMT7); Populus sp. [Joe 2010]
- 2 S-adenosyl-L-methionine + luteolin -> 2 S-adenosyl-L-homocysteine + methoxyluteolin; Streptomyces peucetius subsp. caesius [Parajuli 2018]
- 2 S-adenosyl-L-methionine + phloretin -> 2 S-adenosyl-L-homocysteine + methoxyphloretin; Streptomyces peucetius subsp. caesius [Parajuli 2018]
- 2 S-adenosyl-L-methionine + quercetin -> 2 S-adenosyl-L-homocysteine + 3,7-O-dimethylquercetin (activity only of enzyme mutant POMT7-M1, D257G, not of wild-type POMT7, molecular docking of quercetin into the modeled structure of Asp257Gly); Populus sp. [Joe 2010]
- S-adenosyl-L-methionine + (2S)-5,7,4'-trihydroxyflavanone -> S-adenosyl-L-homocysteine + (2S)-5,4'-dihydroxy-7-methoxyflavanone (i.e. (2S)-naringenin; product: i.e. (2S)-sakuranetin); Streptomyces avermitilis, Streptomyces avermitilis MA-4680 [Kim 2006]
- S-adenosyl-L-methionine + (2S)-naringenin -> S-adenosyl-L-homocysteine + (2S)-sakuranetin; Streptomyces avermitilis, Streptomyces avermitilis MA-4680 [Malla 2012]
- S-adenosyl-L-methionine + 3,3',4',5,7-pentahydroxyflavone -> S-adenosyl-L-homocysteine + 3,3',4',5-tetrahydroxy-7-methoxyflavone (i.e. quercetin, 119% of the activity with (2S)-naringenin (i.e. (2S)-5,7,4'-trihydroxyflavanone)); Streptomyces avermitilis, Streptomyces avermitilis MA-4680 [Kim 2006]
- S-adenosyl-L-methionine + 3,4',5,7-tetrahydroxyflavanone -> S-adenosyl-L-homocysteine + 3,4',5-trihydroxy-7-methoxyflavanone (i.e. kaempferol, active is identical to that with (2S)-naringenin (i.e. (2S)-5,7,4'-trihydroxyflavanone)); Streptomyces avermitilis [Kim 2006]
- S-adenosyl-L-methionine + 3,5,7,4'-tetrahydroxy-3'-methoxyflavone -> S-adenosyl-L-homocysteine + 3,5,4'-trihydroxy-7,3'-dimethoxyflavone (i.e. isorhamnetin, 57% of the activity with (2S)-naringenin (i.e. (2S)-5,7,4'-trihydroxyflavanone)); Streptomyces avermitilis, Streptomyces avermitilis MA-4680 [Kim 2006]
- S-adenosyl-L-methionine + 3-hydroxyflavone -> S-adenosyl-L-homocysteine + 3-methoxyflavone; Streptomyces peucetius subsp. caesius [Parajuli 2018]
- S-adenosyl-L-methionine + 5,7,4'-trihydroxyflavone -> S-adenosyl-L-homocysteine + 5,4'-dihydroxy-7-methoxyflavone (i.e. apigenin, 23.4% of the activity with (2S)-naringenin (i.e. (2S)-5,7,4'-trihydroxyflavanone); product: i.e. genkwanin); Streptomyces avermitilis, Streptomyces avermitilis MA-4680 [Kim 2006]
- S-adenosyl-L-methionine + 5,7,4'-trihydroxyisoflavone -> S-adenosyl-L-homocysteine + 5,4'-dihydroxy-7-methoxyisoflavone (i.e. genistein. 59% of the activity with (2S)-naringenin (i.e. (2S)-5,7,4'-trihydroxyflavanone)); Streptomyces avermitilis [Kim 2006]
- S-adenosyl-L-methionine + 7,4'-dihydroxyisoflavone -> S-adenosyl-L-homocysteine + 4'-hydroxy-7-methoxyisoflavone (i.e. daidzein. 126% of the activity with (2S)-naringenin (i.e. (2S)-5,7,4'-trihydroxyflavanone); product: i.e. formononetin); Streptomyces avermitilis, Streptomyces avermitilis MA-4680 [Kim 2006]
- S-adenosyl-L-methionine + 7,8-dihydroxyflavone -> S-adenosyl-L-homocysteine + 7-hydroxy-8-methoxyflavone; Streptomyces peucetius subsp. caesius [Parajuli 2018]
- S-adenosyl-L-methionine + dihydrokaempferol -> S-adenosyl-L-homocysteine + 7-O-methylaromadendrin (product: i.e. 7-O-methyl-dihydrokaempferol); Streptomyces avermitilis, Streptomyces avermitilis MA-4680 [Malla 2012]

Cofactors:
- S-adenosyl-L-methionine; Populus sp., Streptomyces avermitilis [Joe 2010, Malla 2012]

Metals and ions:
- no stimulation or inhibition by Ca2+, Ni2+; Streptomyces peucetius subsp. caesius [Parajuli 2018]
- Mg2+ (about 4fold stimulation in presence of MgSO4, about 2.5fold stimulation in presence of MgCl2); Streptomyces peucetius subsp. caesius [Parajuli 2018]

Inhibitors (-):
- no stimulation or inhibition by Ca2+, Ni2+; Streptomyces peucetius subsp. caesius [Parajuli 2018]
- Co2+ (complete loss of activity); Streptomyces peucetius subsp. caesius [Parajuli 2018]
- Cu2+ (complete loss of activity); Streptomyces peucetius subsp. caesius [Parajuli 2018]
- Fe2+ (complete loss of activity); Streptomyces peucetius subsp. caesius [Parajuli 2018]
- Mn2+ (complete loss of activity); Streptomyces peucetius subsp. caesius [Parajuli 2018]
- Zn2+ (complete loss of activity); Streptomyces peucetius subsp. caesius [Parajuli 2018]

KM:
- 0.0298 mM for kaempferol (pH 7.5, 37°C, recombinant wild-type POMT7); Populus sp. [Joe 2010]
- 0.0324 mM for kaempferol (pH 7.5, 37°C, recombinant mutant POMT7-M1); Populus sp. [Joe 2010]
- 0.0324 mM for quercetin (pH 7.5, 37°C, recombinant wild-type POMT7); Populus sp. [Joe 2010]
- 0.0378 mM for quercetin (pH 7.5, 37°C, recombinant mutant POMT7-M1); Populus sp. [Joe 2010]

kcat:
- 0.064 s-1 for kaempferol (pH 7.5, 37°C, recombinant mutant POMT7-M1); Populus sp. [Joe 2010]
- 0.064 s-1 for quercetin (pH 7.5, 37°C, recombinant wild-type POMT7); Populus sp. [Joe 2010]
- 0.07 s-1 for quercetin (pH 7.5, 37°C, recombinant mutant POMT7-M1); Populus sp. [Joe 2010]
- 0.071 s-1 for kaempferol (pH 7.5, 37°C, recombinant wild-type POMT7); Populus sp. [Joe 2010]

kcat/KM:
- 1.7 mM-1 s-1 for quercetin (pH 7.5, 37°C, recombinant mutant POMT7-M1); Populus sp. [Joe 2010]
- 1.9 mM-1 s-1 for kaempferol (pH 7.5, 37°C, recombinant mutant POMT7-M1); Populus sp. [Joe 2010]
- 1.9 mM-1 s-1 for quercetin (pH 7.5, 37°C, recombinant wild-type POMT7); Populus sp. [Joe 2010]
- 2.4 mM-1 s-1 for kaempferol (pH 7.5, 37°C, recombinant wild-type POMT7); Populus sp. [Joe 2010]

Function:
- metabolism (7-O-methyl aromadendrin biosynthesis pathway from initial 4-coumaric acid, overview); Streptomyces avermitilis [Malla 2012]

Variants:
- the recombinant SaOMT is used for 7-O-methylation of naringenin in recombinantly engineered production of 7-O-methyl aromadendrin via sakuranetin from 4-coumaric acid in Escherichia coli, overview. In order to increase the availability of malonyl-CoA, a critical precursor of 7-O-methyl aromadendrin, genes for the acyl-CoA carboxylase alpha- and beta-subunits (nfa9890 and nfa9940), biotin ligase (nfa9950), and acetyl-CoA synthetase (nfa3550) from Nocardia farcinica were also introduced; Streptomyces avermitilis [Malla 2012]
- D257G (random mutagenesis, the mutant of POMT-7, POMT7-M1, has a novel regioselectivity, from large scale mutant screening, mutant D257G methylates the 3-hydroxyl group of flavonols in addition to 7-hydrdoxyl group); Populus sp. [Joe 2010]

Subunits:
- x * 38000, SDS-PAGE; Streptomyces avermitilis [Kim 2006]

Molecular weight:
- 38000 Da (x * 38000, SDS-PAGE); Streptomyces avermitilis [Kim 2006]

pH optimum:
- 7.5 (assay at); Populus sp., Streptomyces peucetius subsp. caesius [Joe 2010, Parajuli 2018]

Temperature optimum:
- 30 °C (assay at); Streptomyces avermitilis [Kim 2006]
- 37 °C (assay at); Populus sp., Streptomyces peucetius subsp. caesius [Joe 2010, Parajuli 2018]

Cloning:
- expressed in Escherichia coli as a His-tag fusion protein; Streptomyces avermitilis [Kim 2006]
- expression in Escherichia coli; Streptomyces peucetius subsp. caesius [Parajuli 2018]
- gene POMT7, error-prone polymerase chain reaction, expression of GST-tagged wild-type POMT7 and mutant POMT7-M1 in Escherichia coli; Populus sp. [Joe 2010]

Purification:
- recombinant GST-tagged wild-type POMT7 and mutant POMT7-M1 fromEscherichia coli by glutathione affinity chromatography; Populus sp. [Joe 2010]

Application:
- synthesis (the recombinant SaOMT is used for 7-O-methylation of naringenin in recombinantly engineered production of 7-O-methyl aromadendrin, which is important in medicinal applications, via sakuranetin from 4-coumaric acid in Escherichia coli, overview); Streptomyces avermitilis [Malla 2012]

Names used:
- 7-O-methyltransferase; Streptomyces avermitilis [Malla 2012]
- CGZ69_28180; Streptomyces peucetius subsp. caesius [Parajuli 2018]
- flavonoid O-methyltransferase; Populus sp. [Joe 2010]
- POMT7; Populus sp. [Joe 2010]
- SaOMT; Streptomyces avermitilis [Malla 2012]
- SaOMT-2; Streptomyces avermitilis [Kim 2006]
- SpOMT7740; Streptomyces peucetius subsp. caesius [Parajuli 2018]

References:
[Kim 2006] Kim, B.G.; Jung, B.R.; Lee, Y.; Hur, H.G.; Lim, Y.; Ahn, J.H. Regiospecific flavonoid 7-O-methylation with Streptomyces avermitilis O-methyltransferase expressed in Escherichia coli (2006), J. Agric. Food Chem., 54, 823-828.
[Joe 2010] Joe, E.J.; Kim, B.G.; An, B.C.; Chong, Y.; Ahn, J.H. Engineering of flavonoid O-methyltransferase for a novel regioselectivity (2010), Mol. Cells, 30, 137-141.
[Malla 2012] Malla, S.; Koffas, M.A.; Kazlauskas, R.J.; Kim, B.G. Production of 7-O-methyl aromadendrin, a medicinally valuable flavonoid, in Escherichia coli (2012), Appl. Environ. Microbiol., 78, 684-694.
[Parajuli 2018] Parajuli, P.; Pandey, R.P.; Nguyen, T.H.T.; Dhakal, D.; Sohng, J.K. Substrate scope of O-methyltransferase from Streptomyces peucetius for biosynthesis of diverse natural products methoxides (2018), Appl. Biochem. Biotechnol., 184, 1404-1420 .